SynGO synapse annotation of tom-1
Organism: Caenorhabditis elegans
Type: Gene Ontology causal activity model
Rationale: immuno EM shows clusters of particles on DCVs. No info on source of TOM1 antibody 1/9/2017 Pim - Extrinsic component derived from absense of TM domain and lipid anchor site.. Experimental description: title

Annotated activities:
1. activity of tom-1 [electron microscopy, immunodetection assay: PMID 17881523]
   occurs in: extrinsic component of neuronal dense core vesicle membrane (part of neuromuscular junction) [PMID 17881523]

Gene products: tom-1